Automatic matches of the figure's words to Homo sapiens gene names (unchecked): ALAD, MB, CPO

Caption: Schematic of porphyrin-synthetic pathway to illustrate potential control points for increased PpIX accumulation. Enzymes, with names abbreviated and relative locations in the pathway shown in boxes, are numbered beginning with the initial condensation of glycine and succinyl-CoA. Substrates/products are shown in bold font. The intracellular location of enzymes, relative to the mitochondria and the cytoplasm, is indicated. See for a fully detailed version.
Paper: Methotrexate used in combination with aminolaevulinic acid for photodynamic killing of prostate cancer cells. A K Sinha, et al. Br J Cancer. 2006 Aug 21;95(4):485-495. PMC2360674, F8
Pathway figure: Schematic of porphyrin-synthetic pathway to illustrate potential control points for increased PpIX accumulation
